Eosinophilic granulomatosis with polyangiitis
KEGG disease H01468
Also called: Churg-Strauss syndrome
Category: Immune system disease

Eosinophilic granulomatosis with polyangiitis (EGPA) is a systemic vasculitic disorder of unknown etiology that affects small-to-medium-size blood vessels. This disease has been called Churg-Strauss syndrome (CSS) for many years, and renamed eosinophilic granulomatosis with polyangiitis (EGPA) in 2012. EGPA is characterized by asthma, hypereosinophilia, and extravascular eosinophilic granulomas. Clinically, three phases may be distinguished. The prodromal phase may persist for many years, consisting of asthma possibly associated with allergic rhinitis and often complicated by recurrent rhinosinusitis and nasal polyps. The second phase is characterized by peripheral blood eosinophilia or eosinophilic tissue infiltrates. The third phase is dominated by manifestations resulting from systemic vasculitis. Vasculitis commonly affects the skin, nerves, gastrointestinal tract, and heart. It can be serious and life-threatening. EGPA pathogenesis is not well known. The disease is probably the result of a complex interaction in which genetically and environmental factors lead to an inflammatory response whose principal players are eosinophils, T, and B lymphocytes. HLA-DRB1 and DRB4 alleles and IL10.2 haplotype of the IL-10 promoter gene are the most studied genetic determinants. A combination of high-dose corticosteroids and cyclophosphamide is still the gold standard for the treatment of severe cases, but the use of biological agents such as rituximab or mepolizumab seems to be a promising therapeutic alternative.

Classification
- Human diseases in ICD-11 classification > 04 Diseases of the immune system > Nonorgan specific systemic autoimmune disorders > 4A44  Vasculitis

Cross-references
- ICD-11: 4A44.A2
- MeSH: D015267

References
- Gioffredi A et al. Eosinophilic granulomatosis with polyangiitis: an overview. Front Immunol 5:549 (2014) PMID:25404930 [gene, marker]
- Greco A et al. Churg-Strauss syndrome. Autoimmun Rev 14:341-8 (2015) doi:10.1016/j.autrev.2014.12.004
- Wieczorek S et al. Functionally relevant variations of the interleukin-10 gene associated with antineutrophil cytoplasmic antibody-negative Churg-Strauss syndrome, but not with Wegener's granulomatosis. Arthritis Rheum 58:1839-48 (2008) doi:10.1002/art.23496
- Mohammad AJ et al. Rituximab for the treatment of eosinophilic granulomatosis with polyangiitis (Churg-Strauss). Ann Rheum Dis 75:396-401 (2016) PMID:25467294 [drug]
